Benzoate degradation via hydroxylation in Pseudomonas putida (strain ATCC 47054 / DSM 6125 / CFBP 8728 / NCIMB 11950 / KT2440)

Class: Aromatic compound metabolism

Sub-pathway: 3,4-dihydroxybenzoate from benzoate
Step 2 of 2: p-hydroxybenzoate hydroxylase, gene pobA (PP_3537), UniProt Q88H28, EC 1.14.13.2
  4-hydroxybenzoate + NADPH + O2 + H(+) = 3,4-dihydroxybenzoate + NADP(+) + H2O [RHEA:19477] PMID:34982998
  Cofactors: FAD
  Evidence for the pathway: curator inference
